Carnitine metabolism in Salmonella typhi

Class: Amine and polyamine metabolism

Member: Crotonobetainyl-CoA reductase, gene caiA (STY0083), UniProt Q8Z9L2, EC 1.3.8.13
  4-(trimethylamino)butanoyl-CoA + oxidized [electron-transfer flavoprotein] + H(+) = crotonobetainyl-CoA + reduced [electron-transfer flavoprotein] [RHEA:51584]
  Cofactors: FAD
  Location: Cytoplasm
  Function: Catalyzes the reduction of crotonobetainyl-CoA to gamma-butyrobetainyl-CoA.
  Evidence for the pathway: by sequence model
Member: L-carnitine CoA-transferase, gene caiB (STY0082), UniProt Q8Z9L3, EC 2.8.3.21
  crotonobetainyl-CoA + (R)-carnitine = crotonobetaine + (R)-carnitinyl-CoA [RHEA:28526]
  4-(trimethylamino)butanoyl-CoA + (R)-carnitine = (R)-carnitinyl-CoA + 4-(trimethylamino)butanoate [RHEA:28418]
  Location: Cytoplasm
Member: Crotonobetaine/carnitine--CoA ligase, gene caiC (STY0081), UniProt Q8Z9L4, EC 6.2.1.48
  4-(trimethylamino)butanoate + ATP + CoA = 4-(trimethylamino)butanoyl-CoA + AMP + diphosphate [RHEA:55960]
  crotonobetaine + ATP + CoA = crotonobetainyl-CoA + AMP + diphosphate [RHEA:30079]
  (R)-carnitine + ATP + CoA = (R)-carnitinyl-CoA + AMP + diphosphate [RHEA:28514]
  Evidence for the pathway: by sequence model
Member: Carnitinyl-CoA dehydratase, gene caiD (STY0080), UniProt Q8Z9L5, EC 4.2.1.149
  (R)-carnitinyl-CoA = crotonobetainyl-CoA + H2O [RHEA:28338]
  Evidence for the pathway: by sequence model
Member: Carnitine operon protein CaiE, gene caiE (STY0079), UniProt Q8Z9L6
  Function: Overproduction of CaiE stimulates the activity of CaiB and CaiD.
  Evidence for the pathway: by sequence model
Member: L-carnitine/gamma-butyrobetaine antiporter, gene caiT (STY0084), UniProt Q8Z9L1
  4-(trimethylamino)butanoate(in) + (R)-carnitine(out) = 4-(trimethylamino)butanoate(out) + (R)-carnitine(in) [RHEA:29427]
  Location: Cell inner membrane; Multi-pass membrane protein
  Evidence for the pathway: by sequence model
Member: Protein FixA, gene fixA (STY0085), UniProt Q8Z9L0
  Function: Required for anaerobic carnitine reduction. May bring reductant to CaiA.
  Evidence for the pathway: by sequence model
Member: Protein FixB, gene fixB (STY0086), UniProt P64096
  Function: Required for anaerobic carnitine reduction. May bring reductant to CaiA.
  Evidence for the pathway: by sequence model
